GBX2 (Homo sapiens): relations recorded in Comparative Toxicogenomics Database
Pathway Commons computed the links between genes from records about chemicals. Many just mean that two genes share a chemical or a treatment in the cited papers.

GBX2 has its expression controlled by NOG [PMID 27188386].
GBX2 is affected by 17beta-estradiol [PMID 31614463]; 3,3',5,5'-tetrabromobisphenol A [PMID 33476716]; Licochalcone B [PMID 33647349]; Resveratrol [PMID 23557933]; aldehyde [PMID 25014914]; aristolochic acid A [PMID 33212167]; arsenite(3-) [PMID 23974009]; benzo[a]pyrene [PMID 27901495]; bisphenol A [PMID 33476716]; bisphenol F [PMID 33476716]; butanal [PMID 26079696]; cisplatin [PMID 27392435]; dorsomorphin [PMID 27188386]; entinostat [PMID 26272509, 27188386]; geraniol [PMID 27683099]; methylmercury chloride [PMID 28001369]; panobinostat [PMID 26272509, 27188386]; paracetamol [PMID 22230336]; pentanal [PMID 26079696]; propanal [PMID 26079696]; trichostatin A [PMID 24935251]; valproic acid [PMID 23179753, 24383497, 24935251, 25979313, 26272509, 27188386].